Curated chemical-gene interactions, Comparative Toxicogenomics Database
Organism: Bos taurus

The compound results in increased expression of mRNA:
- OXT (PMID 15842231)

Compound: Raloxifene Hydrochloride (MeSH D020849)
